Lipt1 (MGI:MGI:3645211)
GO-CAM causal activity model. Organism: Mus musculus.

Other statements:
- Lipt1 (located in mitochondrion) [PMID 18614015]